Organism: Polaromonas naphthalenivorans CJ2
Source: RegPrecise 3
Regulator type: Transcription factor
Regulation mode: repressor
Size: 3 genes in 2 operons
Method: comparative genomics reconstruction; positions are relative to the first gene's start codon

Regulated operons:
- groS-groL. Site: TTAGCACTCGATGAGGTGGAGTGCTAA at -134 (score 6.8). Genes: groS (Pnap_0658): Heat shock protein 60 family co-chaperone GroES; groL (Pnap_0657): Heat shock protein 60 family chaperone GroEL.
- rpoH. Site: CTGGCACTCTCTCTGATGGAGTGCTAA at -57 (score 6). Genes: rpoH (Pnap_0889): Heat shock response RNA polymerase sigma factor RpoH (Sigma 32).

Regulon: HrcA regulon
Biological process: Heat shock response
Effector: Heat shock
Regulator family: HrcA
Regulator locus tag: Pnap_0909
Regulog: HrcA - Comamonadaceae
